Pathway figure: Representative macrolide biosynthetic pathways
Paper: Unnatural activities and mechanistic insights of cytochrome P450 PikC gained from site-specific mutagenesis by non-canonical amino acids. Yunjun Pan, et al. Nat Commun. 2023;14:1669. PMC10039885, F1

Caption: a The late pikromycin/(neo)methymycin biosynthetic pathway in which the glycosyltransferase-mediated sugar attachment precedes the P450-catalyzed hydroxylation. b The partial avermectin biosynthetic pathway with an order of oxidation-glycosylation. c The post-PKS pathway of mycinamicin biosynthesis with staggered monooxygenation and glycosylation steps. The functional groups introduced by P450 are highlighted in red, and the functional groups introduced by glycosyltransferase are highlighted in blue.
